Pathway figure: Model for Hedgehog pathway signalling
Paper: The role of kinases in the Hedgehog signalling pathway. Reid A Aikin, et al. EMBO Rep. 2008 Apr;9(4):330-336. PMC2288774, F1

Caption: Model for Hedgehog pathway signalling. (A) The pathway in the absence of Hedgehog (Hh). Patched (Ptc) represses Smoothened (Smo) through an unknown mechanism. Unphosphorylated Smo, Costal2 (Cos2), Fused (Fu) and Cubitus interruptus (Ci)155 form a complex that cycles between the plasma membrane (PM) and a vesicular compartment. Cos2 sequesters protein kinase A (PKA), casein kinase I (CKI) and glycogen synthase kinase 3 (GSK3), directing their activity towards Ci155, which primes the molecule for proteolysis to Ci75. (B) Activation of the signalling pathway by Hh. Ptc repression of Smo is released, causing an unknown change in the Smo molecule (de-repressed Smo is indicated by a star). De-repressed Smo activates Fu, leading to Cos2 phosphorylation and the release of transcriptionally active Ci155 (denoted by an arrow), and resultant dissociation/destabilization of phosphorylated Cos2/Fu. Smo is phosphorylated and stabilized at the PM, where it can further activate other unphosphorylated Cos2–Fu–Ci complexes.
